# Transferred to
EC 3.4.19.8
